Reaction: 3-hydroxy-(6Z,9Z)-dodecadienoyl-CoA = (2E,6Z,9Z)-dodecatrienoyl-CoA + H2O
Not balanced or not checked.
Compounds:
- 3-hydroxy-(6Z,9Z)-dodecadienoyl-CoA (MNXM1091774; biggM:3hdd69coa)
- (2E,6Z,9Z)-dodecatrienoyl-CoA (MNXM1092812; biggM:dd269coa)
- H2O (WATER; mnx:WATER), H2O, charge 0, SMILES [H]O[H]

The same reaction in each source database:
- BiGG: 3-hydroxy-(6Z,9Z)-dodecadienoyl-CoA = H2O H2O + (2E,6Z,9Z)-dodecatrienoyl-CoA

Names: Enoyl-CoA hydratase (12:3(2E,6Z,9Z))

Source identifiers: BiGG ECH123_2E6Z9Z_m, BiGG ECH123_2E6Z9Z_x
MetaNetX MNXR156054
